Ortholog: galactofuranose transport system substrate-binding protein
KEGG ortholog K23508
Symbol: ytfQ

Pathways
- ABC transporters (map02010)

Functional classification
- KEGG Orthology (KO) > Brite Hierarchies > Protein families: signaling and cellular processes > Transporters
- Transporters > ABC transporters, prokaryotic type > Saccharide, polyol, and lipid transporters > Galactofuranose transporter

Genes in model organisms
- Escherichia coli K-12 MG1655: ytfQ

Cross-references
- COG: COG1879
- TC: 3.A.1.2.14 3.A.1.2.23 3.A.1.2.25

References
- Horler RS et al. Furanose-specific sugar transport: characterization of a bacterial galactofuranose-binding protein. J Biol Chem 284:31156-63 (2009) doi:10.1074/jbc.M109.054296
